Organism: Homo sapiens
Source: iPTMnet

Substrates (phosphorylation sites) (1):
- ATR (ATR checkpoint kinase): S480 (HPRD); S549 (HPRD); PMID 10608806, 11418864

Enzyme: RAD17 (RAD17 checkpoint clamp loader component)
